Caption: Schematic illustration of a hypothesized influence of Aβ on GPR39-mediated signaling pathways, which lead to down-regulation of expression of clusterin – a protein implicated in Alzheimer’s disease. In normal, physiological conditions (right) Zn2+ activates GPR39, which leads to up-regulation of clusterin expression via Gαq – PLCβ - ERK 1/2. Additionally, cross-inhibition of PI3K – Akt and cytosolic PKA by ERK 1/2 causes pathway specificity of GPR39 ligand-dependent signaling. In the presence of Aβ (left) ligand-independent activity of GPR39 is promoted. Here, GPR39-bound PKIβ cannot inhibit cytosolic PKA and activates PI3K – Akt, which leads to Raf – ERK 1/2 - clusterin inhibition. Red arrow – activation, blue ‘T’ – inhibition, AKT – protein kinase B, DAG – diacylglycerol, ERK 1/2 - extracellular signal–regulated kinase 1/2, IP3 - inositol 1,4,5-triphosphate, PI3K - phosphatidylinositol-3-kinase, PIP2 - phosphatidylinositol 4,5-bisphosphate, PIP3 - Phosphatidylinositol (3,4,5)-trisphosphate, PKA – protein kinase A, PKC – protein kinase C, PKIβ – protein kinase inhibitor β, PLCβ – phospholipase C β, Raf - proto-oncogene serine/threonine-protein kinase. (Figure composed using Servier Medical Art templates available at: http://smart.servier.com/).
Paper: Zinc-mediated Neurotransmission in Alzheimer’s Disease: A Potential Role of the GPR39 in Dementia. Michal Rychlik, et al. Curr Neuropharmacol. 2020 Jan;18(1):2-13. PMC7327932, F1
Pathway figure: A hypothesized influence of AB on GPR39-mediated signaling pathways, which lead to down-regulation of expression of clusterin – a protein implicated in Alzheimer’s disease
